Organism: Clostridioides difficile (strain 630) (Peptoclostridium difficile)

Member: S-adenosylmethionine:tRNA ribosyltransferase-isomerase, gene queA (CD630_28040), UniProt Q183N9, EC 2.4.99.17
  7-aminomethyl-7-carbaguanosine(34) in tRNA + S-adenosyl-L-methionine = epoxyqueuosine(34) in tRNA + adenine + L-methionine + 2 H(+) [RHEA:32155]
  Location: Cytoplasm
  Function: Transfers and isomerizes the ribose moiety from AdoMet to the 7-aminomethyl group of 7-deazaguanine (preQ1-tRNA) to give epoxyqueuosine (oQ-tRNA).
  Evidence for the pathway: by sequence model

Pathway: tRNA-queuosine biosynthesis (trna modification) in Clostridioides difficile (strain 630) (Peptoclostridium difficile).
